Csnk1d (casein kinase 1, delta)
Rattus norvegicus, PhosphoSitePlus regulatory sites

Protein type: EC 2.7.11.1; EC 2.7.11.26; KINASE; Kinase, protein; Protein kinase, CK1; Protein kinase, Ser/Thr (non-receptor)
UniProt: Q06486

Modified sites with a known effect (5):
- S328 phosphorylation: PATRGLPsTASGRLR | function: enzymatic activity, inhibited | PMID 23861943; 26803658
- T329 phosphorylation: ATRGLPStASGRLRG | function: enzymatic activity, inhibited | PMID 26803658
- S331 phosphorylation: RGLPSTAsGRLRGTQ | function: enzymatic activity, inhibited | PMID 23861943
- S370 phosphorylation: MERERKVsMRLHRGA | function: intracellular localization; enzymatic activity, inhibited | PMID 17594292; 23861943; 26803658
- T397 phosphorylation: QDTSRMStSQIPGRV | function: enzymatic activity, inhibited | PMID 23861943
